Olfr512 (MGI:MGI:3030346)
GO-CAM causal activity model. Organism: Mus musculus.

Annotated activities:
- Or10a3m acts causally upstream of or within sensory perception of smell [PMID 14611657]
- Or10a3m acts causally upstream of or within G protein-coupled receptor signaling pathway [PMID 14611657]
- Or10a3m has olfactory receptor activity [PMID 14611657]
Other statements:
- Or10a3m (located in membrane) [PMID 14611657]